Pathway: L-arginine degradation via ADI pathway
Organism: Mycoplasmopsis arginini (Mycoplasma arginini)

Class: Amino-acid degradation

Sub-pathway: carbamoyl phosphate from L-arginine
Step 1 of 2: Arginine deiminase, gene arcA, UniProt P23793, EC 3.5.3.6
  L-arginine + H2O = L-citrulline + NH4(+) [RHEA:19597]
  Location: Cytoplasm
